RHEA:51344: (8R)-hydroperoxy-(5Z,9E,11Z,14Z)-eicosatetraenoate = 8,9-epoxy-(5Z,9E,11Z,14Z)-eicosatetraenoate + H2O

Left side:
- (8R)-hydroperoxy-(5Z,9E,11Z,14Z)-eicosatetraenoate [8(R)-HPETE(1−)]: CHEBI:57447; formula C20H31O4, charge -1; SMILES CCCCC/C=C\C/C=C\C=C\[C@@H](C/C=C\CCCC(=O)[O-])OO
Right side:
- 8,9-epoxy-(5Z,9E,11Z,14Z)-eicosatetraenoate [(5Z,8R,9Z,11Z,14Z)-8,9-epoxyicosatetraenoate]: CHEBI:134054; formula C20H29O3, charge -1; SMILES CCCCC/C=C\C/C=C\C=C1/O[C@@H]1C/C=C\CCCC(=O)[O-]
- H2O [water]: CHEBI:15377; formula H2O, charge 0; SMILES O
Reaction SMILES (left to right): CCCCC/C=C\C/C=C\C=C\[C@@H](C/C=C\CCCC(=O)[O-])OO>>CCCCC/C=C\C/C=C\C=C1/O[C@@H]1C/C=C\CCCC(=O)[O-].[H]O[H]
Status: approved, chemically balanced.

Enzymes curated in Swiss-Prot (1 proteins, 1 organisms):
- Plexaura homomalla (Black sea rod): Allene oxide synthase-lipoxygenase protein (O16025; physiological direction left-to-right; experimental; PMID:10559269, PMID:29909837, PMID:9302294)

Literature: PMID:9302294, PMID:15625113
